A compound

Properties
- Formula: C27H47N7O6
- Exact mass: 565.3588
- Mol weight: 565.71

The compound described above: JSTX-3
KEGG compound C13931
Also called: Joro spider toxin

Cross-references
- CAS: 112163-33-4
- PubChem: 854175
- ChEBI: 34802
- KNApSAcK: C00025922
- NIKKAJI: J366.795B
